Type: protein
Organism: Homo sapiens

Targets:
[this protein] up-regulates the activity of CACNA1A. PMID 12827203
[this protein] up-regulates the activity of CACNA1C. PMID 12827203
[this protein] up-regulates the activity of CACNA1D. PMID 12827203
[this protein] up-regulates Chemoattraction_of_axon (phenotype) (indirect). PMID 25881791
[this protein] up-regulates the activity of MYO10 by binding. PMID 17237772
[this protein] up-regulates the activity of PTK2 by binding. PMID 29479476, PMID 15494734
[this protein] up-regulates the activity of SRC by binding. PMID 15494734

Regulator: DCC
Identifier: P43146
Protein name: Netrin receptor DCC